Organism: Thermotoga maritima (strain ATCC 43589 / DSM 3109 / JCM 10099 / NBRC 100826 / MSB8)

Sub-pathway: (S)-lactate from pyruvate
Step 1 of 1: L-lactate dehydrogenase, gene ldh (TM_1867), UniProt P16115, EC 1.1.1.27
  (S)-lactate + NAD(+) = pyruvate + NADH + H(+) [RHEA:23444] PMID:2318202
  Regulation: Allosterically activated by fructose 1,6-bisphosphate (FBP). Inactivated by Mn(2+), Co(2+), Cd(2+) and Zn(2+).
  Location: Cytoplasm
  Evidence for the pathway: by sequence model

Pathway: pyruvate fermentation to lactate (fermentation) in Thermotoga maritima (strain ATCC 43589 / DSM 3109 / JCM 10099 / NBRC 100826 / MSB8).
